Relations of Homo sapiens ABHD12B in Comparative Toxicogenomics Database, through Pathway Commons
This database curates links between chemicals and genes. Its gene-to-gene pairs are inferred by rule, often only because both genes are linked to the same chemical, so the cited papers may not show a direct effect.

ABHD12B has its state changed by ABCC1 [PMID 12018890, 23052202, 26598702]; AQP9 [PMID 15336539, 16968895, 19100828, 23563754, 25953102, 26598702]; CSF3 [PMID 22940758, 26598702]; SLC2A1 [PMID 17064664, 26598702].
ABHD12B is affected by 5-fluorouracil [PMID 24737281]; Arsenic [PMID 32525701]; Arsenic Trioxide [PMID 26598702]; Lactic Acid [PMID 30851411]; aristolochic acid A [PMID 33212167]; benzo[a]pyrene [PMID 27901495]; cinnamaldehyde [PMID 19524605]; fonofos [PMID 22847954]; parathion [PMID 22847954]; terbufos [PMID 22847954]; triclosan [PMID 30510588]; valproic acid [PMID 24383497, 25979313, 28001369].